Arabidopsis thaliana: enzymatic reactions outside pathways, EC 1.6

Source: AraCyc

Reactions:
- 2 ferricytochrome b5 + NADH <=> 2 ferrocytochrome b5 + NAD+ + H+ (EC 1.6.2.2; CYTOCHROME-B5-REDUCTASE-RXN)
   enzyme: NADH-dependent cytochrome b5 reductase, encoded by AT5G09680.3; evidence: computational
   enzyme: cytochrome-b5 reductase, encoded by AT5G17770.1; evidence: experimental, PMID 9880378
   enzyme: cytochrome-b5 reductase, encoded by AT5G20080.1; evidence: computational
- H+ [in] + a ubiquinone + NADH [in] => an ubiquinol + NAD+ [in] (EC 1.6.5.9; RXN0-5330; location: inner membrane (sensu Gram-negative Bacteria))
   enzyme: NADH:ubiquinone reductase (non-electrogenic), encoded by AT1G07180.1, AT3G44190.1, AT4G21490.1, AT5G08740.1, AT4G28220.1, AT2G20800.1, AT5G22140.1; evidence: computational
   enzyme: NADH dehydrogenase (ubiquinone), encoded by ATCG00420.1; evidence: author statement
   enzyme: NADH dehydrogenase (ubiquinone), encoded by ATMG01320.1, ATMG00285.1; evidence: author statement, PMID 8737990
   enzyme: NADH dehydrogenase, encoded by AT2G29990.1
   enzyme: disulfide oxidoreductase, encoded by AT4G05020.2
- an oxidized electron acceptor + NADH + H+ <=> a reduced electron acceptor + NAD+ (EC 1.6.99.3; NADH-DEHYDROGENASE-RXN)
   enzyme: NADH dehydrogenase, encoded by AT4G02580.1, AT1G67350.1, AT5G37510.2, AT5G08530.1, AT5G11770.1, AT1G16700.1, ATCG00430.1, AT1G79010.1; evidence: computational
   enzyme: NADH dehydrogenase, encoded by NAD9 (ATMG00070.1), ATCG01010.1, ATMG00580.1, ATMG00270.1, NAD7 (ATMG00510.1), NAD1b (ATMG00516.1) + NAD1a (ATMG01120.1), ATMG00990.1, ATMG00650.1; evidence: author statement
   enzyme: NADH dehydrogenase, encoded by AT2G29990.1
   enzyme: NADH dehydrogenase, encoded by ATCG00440.1; evidence: author statement, PMID 8768377
   enzyme: NADPH dehydrogenase, encoded by ATCG01090.1
   enzyme: NADH dehydrogenase, encoded by AT1G07180.1; evidence: computational, experimental, PMID 14630960
   enzyme: NADH dehydrogenase, encoded by NAD5c (ATMG00060.1) + NAD5b (ATMG00665.1) + NAD5a (ATMG00513.1); evidence: author statement, PMID 1377099
- 2 monodehydroascorbate radical + NADH <=> H+ + 2 L-ascorbate + NAD+ (EC 1.6.5.4; 1.6.5.4-RXN)
   enzyme: monodehydroascorbate reductase (NADH), encoded by AT5G39950.1, AT3G02730.1, AT2G40790.1, AT1G45145.1, AT1G63940.2, AT2G35010.1, AT3G56420.1, AT3G08710.1, AT5G16400.1, AT2G33270.1, AT5G42980.1, AT1G31020.1, AT1G19730.1, AT1G11530.1, AT3G53220.1, AT3G51030.1, AT1G59730.1, AT1G69880.1, AT1G08570.1, AT1G76080.1; evidence: computational
   enzyme: monodehydroascorbate reductase (NADH), encoded by AT5G03630.1, AT3G09940.1; evidence: computational, PMID 16146528
   enzyme: monodehydroascorbate reductase (NADH), encoded by AT3G52880.2; evidence: experimental, PMID 16146528
   enzyme: monodehydroascorbate reductase (NADH), encoded by AT3G27820.1; evidence: experimental, PMID 17449810, 16146528
- NADH + H+ + an electron-transfer quinone <=> NAD+ + an electron-transfer quinol (EC 1.6.5.11; 1.6.99.5-RXN)
   enzyme: NADH dehydrogenase (ubiquinone), encoded by ATCG00420.1
   enzyme: NADPH dehydrogenase, encoded by ATCG01110.1
- an electron-transfer quinone + H+ [in] + NAD(P)H [in] => an electron-transfer quinol + NAD(P)+ [in] (EC 1.6.5.2; NQOR-RXN)
   enzyme: NAD(P)H dehydrogenase (quinone), encoded by AT3G27890.1, AT4G36750.1, AT5G54500.2, AT5G58800.1, AT4G27270.1; evidence: computational
- n oxidized hemoprotein + NADPH + H+ <=> n reduced hemoprotein + NADP+ (EC 1.6.2.4; NADPH--FERRIHEMOPROTEIN-REDUCTASE-RXN)
   enzyme: NADPH-hemoprotein reductase, encoded by AT4G30210.1; evidence: experimental, PMID 9449848
   enzyme: NADPH-hemoprotein reductase, encoded by AT4G24520.1; evidence: experimental, PMID 9235908
   enzyme: NADPH-cytochrome P540 reductase, encoded by AT4G30210.3; evidence: computational
- an oxidized electron acceptor + NADPH + H+ <=> a reduced electron acceptor + NADP+ (EC 1.6.99.1; NADPH-DEHYDROGENASE-RXN)
   enzyme: NADPH dehydrogenase, encoded by ATCG01070.1, ATCG01090.1, ATCG01110.1; evidence: author statement, PMID 8768377
   enzyme: NADPH dehydrogenase, encoded by ATCG01080.1; evidence: author statement
   enzyme: NADPH dehydrogenase, encoded by AT1G03630.1; evidence: experimental, PMID 11785941
   enzyme: NADPH dehydrogenase, encoded by AT1G20020.1, AT5G66190.1; evidence: experimental
- NADPH + 2 quinone + H+ => NADP+ + 2 semiquinone (EC 1.6.5.5; QOR-RXN)
   enzyme: NADPH:quinone reductase, encoded by AT4G13010.1, AT3G56460.1, AT5G61510.1, AT4G21580.1; evidence: computational
- NAD(P)H + H+ + oxygen => NAD(P)+ + hydrogen peroxide (EC 1.6.3.1; RXN-10745)
   enzyme: NAD(P)H oxidase<p, encoded by AT4G11230.1, AT5G60010.1, AT4G25090.1, AT1G19230.2, AT3G45810.1, AT5G51060.1, AT1G64060.1, AT5G47910.1, AT5G07390.1, AT1G09090.2; evidence: computational
